One subsystem of yeast-GEM, a genome-scale metabolic model of Saccharomyces cerevisiae S288C, version 9.1.1: 16 reactions and 10 genes.

- 2 H2O + TDP => H+ + 2 phosphate + thiamine in the extracellular. thiamin diphosphatase (EC 3.1.3.2), encoded by PHO3 [YBR092C]. MetaNetX MNXR138860. MetaNetX ID curated (PR #220)
- H2O + TMP => phosphate + thiamine in the extracellular. thiamin phosphatase (EC 3.1.3.2), encoded by PHO3 [YBR092C]. KEGG R02135; MetaNetX MNXR104823.
- 5'-phosphoribosyl-5-aminoimidazole + H+ => 4-amino-5-hydroxymethyl-2-methylpyrimidine + glycolaldehyde + phosphate in the cytoplasm. 4-amino-5-hydroxymethyl-2-methylpyrimidine synthetase, encoded by THI5 [YFL058W]. MetaNetX MNXR95632. model.S(601,2491) curated (PR #222)
- 4-amino-5-hydroxymethyl-2-methylpyrimidine + ATP => 4-amino-2-methyl-5-phosphomethylpyrimidine + ADP + H+ in the cytoplasm. hydroxymethylpyrimidine kinase (ATP) (EC 2.7.1.49, 2.7.4.7), encoded by THI20 [YOL055C] or THI21 [YPL258C] or THI22 [YPR121W]. KEGG R03471; MetaNetX MNXR100664.
- 4-amino-2-methyl-5-phosphomethylpyrimidine + ATP => 4-amino-2-methyl-5-diphosphomethylpyrimidine + ADP in the cytoplasm. phosphomethylpyrimidine kinase (EC 2.7.1.49, 2.7.4.7), encoded by THI20 [YOL055C] or THI21 [YPL258C] or THI22 [YPR121W]. PMID 10383756. KEGG R04509; MetaNetX MNXR103045.
- 4-amino-2-methyl-5-diphosphomethylpyrimidine + 4-methyl-5-(2-phosphonooxyethyl)thiazole + H+ => diphosphate + TMP in the cytoplasm. thiamine-phosphate diphosphorylase (EC 2.5.1.3, 2.7.1.50), encoded by THI6 [YPL214C]. KEGG R03223; MetaNetX MNXR104908.
- H2O + TMP => phosphate + thiamine in the cytoplasm. thiamin phosphatase, encoded by DIA3 [YDL024C]. KEGG R02135; MetaNetX MNXR104823.
- ATP + thiamine => AMP + H+ + TDP in the cytoplasm. thiamine diphosphokinase (EC 2.7.6.2), encoded by THI80 [YOR143C]. KEGG R00619; MetaNetX MNXR104886.
- ATP + TDP => ADP + thiamine(1+) triphosphate(4-) in the cytoplasm. thiamine-diphosphate kinase (EC 2.7.6.2), encoded by THI80 [YOR143C]. KEGG R00616; MetaNetX MNXR104888.
- H2O + thiamine => 4-amino-5-hydroxymethyl-2-methylpyrimidine + 5-(2-hydroxyethyl)-4-methylthiazole + H+ in the cytoplasm. thiaminase, no gene assigned. KEGG R02133; MetaNetX MNXR104901.
- 5-(2-hydroxyethyl)-4-methylthiazole + ATP => 4-methyl-5-(2-phosphonooxyethyl)thiazole + ADP + H+ in the cytoplasm. hydroxyethylthiazole kinase (EC 2.5.1.3, 2.7.1.50), encoded by THI6 [YPL214C]. KEGG R04448; MetaNetX MNXR100611.
- ATP + TMP => ADP + TDP in the cytoplasm. thiamine-phosphate kinase, no gene assigned. KEGG R00617; MetaNetX MNXR104907.
- 4-amino-2-methyl-5-diphosphomethylpyrimidine + 2 H+ + 2-(2-carboxy-4-methylthiazol-5-yl)ethyl phosphate <=> CO2 + diphosphate + TMP in the cytoplasm. thiamine phosphate synthase (EC 2.5.1.3), encoded by THI6 [YPL214C]. Rhea 47848; KEGG R10712; MetaNetX MNXR114031. New rxns from databases curation (PR #304)
- farnesyl diphosphate + H2O => diphosphate + farnesol in the cytoplasm. farnesyl diphosphatase (EC 3.1.7.6), encoded by PHO8 [YDR481C]. New rxns from databases curation (PR #304)
- hydrogen sulfide + L-glycine + NAD => H+ + 3 H2O + nicotinamide + ADP-5-ethyl-4-methylthiazole-2-carboxylate in the cytoplasm. adenylated thiazole synthase (EC 2.4.2.60), encoded by THI4 [YGR144W]. KEGG R10711; MetaNetX MNXR139812.
- H2O + ADP-5-ethyl-4-methylthiazole-2-carboxylate => 4-methyl-5-(2-phosphonooxyethyl)thiazole + AMP + CO2 + H+ in the cytoplasm. HET-P synthase (thiazole synthase), encoded by THI4 [YGR144W]. KEGG R10685; MetaNetX MNXR139808.

Subsystem: Thiamine metabolism